AKT phosphorylates targets in the cytosol

Organism: Homo sapiens
Source: Reactome R-HSA-198323; GO: phosphatidylinositol 3-kinase/protein kinase B signal transduction (GO:0043491)

Following activation, AKT can phosphorylate an array of target proteins in the cytoplasm, many of which are involved in cell survival control. Phosphorylation of TSC2 feeds positively to the TOR kinase, which, in turn, contributes to AKT activation (positive feedback loop).

Part of: PI3K/AKT Signaling

Steps (the source gives no order):

Reaction 1: AKT phosphorylates MKRN1
Inputs: MKRN1 + ATP
Outputs: ADP + p-S109-MKRN1
Takes place in: cytosol
Enzyme or catalyst: Active AKT, protein serine/threonine kinase activity (active unit: Active AKT) (EC 2.7.11.-)
AKT1 (and possibly AKT2 and AKT3), activated in response to EGF treatment, phosphorylates MKRN1, an E3 ubiquitin ligase, on serine residue S109. AKT-mediated phosphorylation results in stabilization of MKRN1, protecting it from ubiquitination and proteasome-mediated degradation (Lee et al. 2015).
Where:
  p-S109-MKRN1: with O-phospho-L-serine at 109
  Active AKT = any of p-T308,S473-AKT1, p-T309,S474-AKT2, p-T305,S472-AKT3
  p-T308,S473-AKT1: with O-phospho-L-threonine at 308, O-phospho-L-serine at 473
  p-T309,S474-AKT2: with O-phospho-L-threonine at 309, O-phospho-L-serine at 474
  p-T305,S472-AKT3: with O-phospho-L-threonine at 305, O-phospho-L-serine at 472
References, PMID: 26183061
Follows, from another pathway: PDPK1 phosphorylates AKT at T308 (in SARS-CoV-2 targets host intracellular signalling and regulatory pathways)
Leads on, in another pathway, to: MKRN1 polyubiquitinates PTEN (in Regulation of PTEN stability and activity)

Reaction 2: AKT phosphorylates MDM2
Inputs: 2 ATP + MDM2
Outputs: 2 ADP + p-MDM2
Takes place in: cytosol
Enzyme or catalyst: Active AKT, protein serine/threonine kinase activity (active unit: Active AKT) (EC 2.7.11.-)
AKT phosphorylates MDM2 on two serine residues, at positions 166 and 188 (Mayo and Donner 2001, Feng et al. 2004, Milne et al. 2004). AKT-mediated phosphorylation of the E3 ubiquitin-protein ligase MDM2 promotes nuclear localization and interferes with the interaction between MDM2 and p14-ARF, thereby decreasing p53 stability. This leads to a decreased expression of p53 target genes, such as BAX, that promote apoptosis (Zhou et al. 2001, Mayo and Donner 2001).
Where:
  p-MDM2: with O-phospho-L-serine at 166, O-phospho-L-serine at 188
References, PMID: 11715018, 15527798, 11504915, 15169778
Follows, from another pathway: PDPK1 phosphorylates AKT at T308 (in SARS-CoV-2 targets host intracellular signalling and regulatory pathways); MDM2 translocates to the cytosol (in Regulation of TP53 Degradation)
Leads on, in another pathway, to: MDM2 translocates to the nucleus (in Regulation of TP53 Degradation)

Reaction 3: AKT phosphorylates IKKalpha
Inputs: CHUK + ATP
Outputs: p-T23-CHUK + ADP
Takes place in: cytosol
Enzyme or catalyst: Active AKT, protein serine/threonine kinase activity (active unit: Active AKT) (EC 2.7.11.-)
AKT mediates IKKalpha (Inhibitor of nuclear factor kappa B kinase subunit alpha) phosphorylation at threonine 23, which is required for NF-kB activation. NF-kB promoted gene transcription enhances neuronal survival.
Where:
  p-T23-CHUK: with O-phospho-L-threonine at 23
References, PMID: 10485710
Follows, from another pathway: PDPK1 phosphorylates AKT at T308 (in SARS-CoV-2 targets host intracellular signalling and regulatory pathways)

Reaction 4: AKT phosphorylates GSK3
Inputs: GSK3 + ATP
Outputs: ADP + p-S9/21-GSK3
Takes place in: cytosol
Enzyme or catalyst: Active AKT, protein serine/threonine kinase activity (active unit: Active AKT) (EC 2.7.11.-)
GSK3 (glycogen synthase kinase-3) participates in the Wnt signaling pathway. It is implicated in the hormonal control of several regulatory proteins including glycogen synthase, and the transcription factors MYB and JUN. GSK3 phosphorylates JUN at sites proximal to its DNA-binding domain, thereby reducing its affinity for DNA. GSK3 is inhibited when phosphorylated by AKT1.
Where:
  GSK3 = any of GSK3A, GSK3B
  p-S9/21-GSK3 = any of p-S21-GSK3A, p-S9-GSK3B
  p-S21-GSK3A: with O-phospho-L-serine at 21
  p-S9-GSK3B: with O-phospho-L-serine at 9
Follows, from another pathway: PDPK1 phosphorylates AKT at T308 (in SARS-CoV-2 targets host intracellular signalling and regulatory pathways)

Reaction 5: AKT phosphorylates AKT1S1 (PRAS40)
Inputs: 2 ATP + AKT1S1
Outputs: p-S183,S221,T246-AKT1S1 + 2 ADP
Takes place in: cytosol
Enzyme or catalyst: Active AKT, protein serine/threonine kinase activity (active unit: Active AKT) (EC 2.7.11.-)
PRAS40 (proline-rich Akt/PKB substrate 40 kDa) is a substrate of AKT, the phosphorylation of which leads to the binding of this protein to 14-3-3. PRAS40 binds to mTOR complexes, mediating AKT signals to mTOR. Interaction of PRAS40 with the mTOR kinase domain is induced under conditions that inhibit mTOR signalling, such as growth factor deprivation. Binding of PRAS40 inhibits mTOR. PRAS40 phosphorylation by AKT and association with the cytosolic anchor protein 14-3-3, lead to mTOR stimulation (Vander Haar E, et al, 2007). Although it was originally identified in the context of insulin signalling, it was later shown that PRAS40 may also play a role in nerve growth factor-mediated neuroprotection (Saito A, et al, 2004).
Where:
  p-S183,S221,T246-AKT1S1: with O-phospho-L-serine at 183, O-phospho-L-threonine at 246, O-phospho-L-serine at 221
References, PMID: 17277771, 14973226, 12524439
Follows, from another pathway: PDPK1 phosphorylates AKT at T308 (in SARS-CoV-2 targets host intracellular signalling and regulatory pathways)

Reaction 6: AKT phosphorylates BAD
Inputs: BAD + ATP
Outputs: ADP + p-S99-BAD
Takes place in: cytosol
Enzyme or catalyst: Active AKT, protein serine/threonine kinase activity (active unit: Active AKT) (EC 2.7.11.-)
Activated AKT phosphorylates the BCL-2 family member BAD at serine 99 (corresponds to serine residue S136 of mouse Bad), blocking the BAD-induced cell death (Datta et al. 1997, del Peso et al. 1997, Khor et al. 2004).
Where:
  p-S99-BAD: with O-phospho-L-serine at 99
References, PMID: 9346240, 15183529, 9381178
Follows, from another pathway: PDPK1 phosphorylates AKT at T308 (in SARS-CoV-2 targets host intracellular signalling and regulatory pathways)
Leads on, in another pathway, to: Sequestration of BAD protein by 14-3-3 (in Activation of BAD and translocation to mitochondria)

Reaction 7: AKT phosphorylates p21Cip1 and p27Kip1
Inputs: p21,p27 + ATP
Outputs: ADP + p-T-CDKN1A/B
Takes place in: cytosol
Enzyme or catalyst: Active AKT, protein serine/threonine kinase activity (active unit: Active AKT) (EC 2.7.11.-)
Phosphorylation of p27Kip1 at T157 and of p21Cip1 at T145 by AKT leads to their retention in the cytoplasm, segregating these cyclin-dependent kinase (CDK) inhibitors from cyclin-CDK complexes.
Where:
  p21,p27 = any of CDKN1A, CDKN1B
  p-T-CDKN1A/B = any of p-T145-CDKN1A, p-T157-CDKN1B
  p-T145-CDKN1A: with O-phospho-L-threonine at 145
  p-T157-CDKN1B: with O-phospho-L-threonine at 157
References, PMID: 12244303, 11231573
Follows, from another pathway: PDPK1 phosphorylates AKT at T308 (in SARS-CoV-2 targets host intracellular signalling and regulatory pathways)

Reaction 8: AKT phosphorylates caspase-9
Inputs: CASP9(1-416) + ATP
Outputs: p-S196-CASP9 + ADP
Takes place in: cytosol
Enzyme or catalyst: Active AKT, protein serine/threonine kinase activity (active unit: Active AKT) (EC 2.7.11.-)
AKT can phosphorylate the apoptotic protease caspase-9, inhibiting it.
Where:
  p-S196-CASP9: with O-phospho-L-serine at 196
References, PMID: 9812896
Follows, from another pathway: PDPK1 phosphorylates AKT at T308 (in SARS-CoV-2 targets host intracellular signalling and regulatory pathways)

Reaction 9: AKT phosphorylates TSC2, inhibiting it
Inputs: TSC2 + 2 ATP
Outputs: 2 ADP + Phospho-TSC2
Takes place in: cytosol
Enzyme or catalyst: Active AKT, protein serine/threonine kinase activity (active unit: Active AKT) (EC 2.7.11.-)
AKT phosphorylates and inhibits TSC2 (tuberin), a suppressor of the TOR kinase pathway, which senses nutrient levels in the environment. TSC2 forms a protein complex with TSC1 and this complex acts as a GAP (GTPase activating protein) for the RHEB G-protein. RHEB, in turn, activates the TOR kinase. Thus, an active AKT1 activates the TOR kinase, both of which are positive signals for cell growth (an increase in cell mass) and division.
The TOR kinase regulates two major processes: translation of selected mRNAs in the cell and autophagy. In the presence of high nutrient levels TOR is active and phosphorylates the 4EBP protein releasing the eukaryotic initiation factor 4E (eIF4E), which is essential for cap-dependent initiation of translation and promoting growth of the cell (PMID: 15314020). TOR also phosphorylates the S6 kinase, which is implicated in ribosome biogenesis as well as in the modification of the S6 ribosomal protein. AKT can also activate mTOR by another mechanism, involving phosphorylation of PRAS40, an inhibitor of mTOR activity.
Where:
  Phospho-TSC2: with O-phospho-L-serine at 939, O-phospho-L-threonine at 1462
References, PMID: 12150915, 12172553
Follows, from another pathway: PDPK1 phosphorylates AKT at T308 (in SARS-CoV-2 targets host intracellular signalling and regulatory pathways)
Leads on, in another pathway, to: p-S939,T1462-TSC2 binding to 14-3-3 dimer is negatively regulated by DDIT4 (in TP53 Regulates Metabolic Genes)

Genes (14): AKT1, AKT1S1, AKT2, AKT3, BAD, CASP9, CDKN1A, CDKN1B, CHUK, GSK3A, GSK3B, MDM2, MKRN1, TSC2